bifunctional aspartokinase / homoserine dehydrogenase 2
KEGG ortholog K12525
Symbol: metL
EC: 2.7.2.4, 1.1.1.3

Reactions catalysed
  ATP + L-Aspartate <=> ADP + 4-Phospho-L-aspartate (R00480)
  L-Homoserine + NAD+ <=> L-Aspartate 4-semialdehyde + NADH + H+ (R01773)
  L-Homoserine + NADP+ <=> L-Aspartate 4-semialdehyde + NADPH + H+ (R01775)

Pathways
  Glycine, serine and threonine metabolism (map00260)
  Monobactam biosynthesis (map00261)
  Cysteine and methionine metabolism (map00270)
  Lysine biosynthesis (map00300)
  Metabolic pathways (map01100)
  Biosynthesis of secondary metabolites (map01110)
  Microbial metabolism in diverse environments (map01120)
  Biosynthesis of amino acids (map01230)

Modules
  Lysine biosynthesis, succinyl-DAP pathway, aspartate => lysine (M00016)
  Methionine biosynthesis, aspartate => homoserine => methionine (M00017)
  Threonine biosynthesis, aspartate => homoserine => threonine (M00018)
  Lysine biosynthesis, DAP dehydrogenase pathway, aspartate => lysine (M00526)
  Lysine biosynthesis, DAP aminotransferase pathway, aspartate => lysine (M00527)

Functional classification
  Enzymes > 1. Oxidoreductases > 1.1  Acting on the CH-OH group of donors > 1.1.1  With NAD+ or NADP+ as acceptor > 1.1.1.3  homoserine dehydrogenase
  Enzymes > 2. Transferases > 2.7  Transferring phosphorus-containing groups > 2.7.2  Phosphotransferases with a carboxy group as acceptor > 2.7.2.4  aspartate kinase

Genes in model organisms
  Escherichia coli K-12 MG1655: metL

Cross-references
  COG: COG0527 COG0460
  GO: 0004072 0004412

References
  Zakin MM et al. Nucleotide sequence of the metL gene of Escherichia coli. Its product, the bifunctional aspartokinase ii-homoserine dehydrogenase II, and the bifunctional product of the thrA gene, aspartokinase I-homoserine dehydrogenase I, derive from a common ancestor. J Biol Chem 258:3028-31 (1983) PMID:6298218
